EC 4.1.3.27: anthranilate synthase (BRENDA) (part 3 of 4)
Reaction: chorismate + L-glutamine = anthranilate + pyruvate + L-glutamate

Protein in Daucus carota: studied in [Widholm 1972, Brotherton 1986]
Substrates and products in Daucus carota: chorismate + L-Gln -> anthranilate + pyruvate + L-glutamate [Widholm 1972, Brotherton 1986]; chorismate + NH4+ -> ? (10% of the activity with Gln) [Widholm 1972]
Metals and ions in Daucus carota: Co2+ (can partially replace Mg2+ in activation) [Widholm 1972]; Mg2+ (required) [Widholm 1972]; Mg2+ (Km for the mutant enzyme: 0.036 mM, Km for the wild-type enzyme: 0.101 mM) [Widholm 1972]; Mn2+ (can partially replace Mg2+ in activation) [Widholm 1972]
Inhibitors (-) in Daucus carota: Cu2+ [Widholm 1972]; DL-4-methyltryptophan [Widholm 1972]; DL-5-fluorotryptophan [Widholm 1972]; DL-5-hydroxytryptophan [Widholm 1972]; DL-5-Methyltryptophan (0.0054 mM, 50% inhibition) [Widholm 1972]; DL-6-Fluorotryptophan [Widholm 1972]; Hg2+ [Widholm 1972]; L-Trp (0.0033 mM, 50% inhibition) [Widholm 1972]; Pb2+ [Widholm 1972]; PCMB [Widholm 1972]; Zn2+ [Widholm 1972]
Ki in Daucus carota: 0.0033 mM for L-Trp [Widholm 1972]; 0.0054 mM for DL-5-Methyltryptophan [Widholm 1972]
KM in Daucus carota: 0.026 mM for chorismate (wild-type enzyme) [Widholm 1972]; 0.046 mM for chorismate (mutant enzyme) [Widholm 1972]; 0.237 mM for L-Gln (mutant enzyme) [Widholm 1972]; 0.249 mM for L-Gln (wild-type enzyme) [Widholm 1972]
Source tissue in Daucus carota: culture condition:DL-5-methyltryptophan-grown cell (normal cells and cells resistant to growth inhibition by DL-5-methyltryptophan) [Widholm 1972]
Molecular weight in Daucus carota: 160000 Da [Brotherton 1986]

Protein in Pseudomonas putida: studied in [Queener 1973, Zalkin 1973, Goto 1976, Kawamura 1978, Crawford 1987]
Natural substrates and products in Pseudomonas putida: initial steps in glutamine utilization [Goto 1976]
Substrates and products in Pseudomonas putida: chorismate + L-Gln -> anthranilate + pyruvate + L-glutamate [Queener 1973, Zalkin 1973, Goto 1976, Kawamura 1978, Crawford 1987]; chorismate + NH4+ -> ? (reaction is catalyzed by component I alone and in combination with component II) [Queener 1973]; active site residue that forms the covalent gamma-glutamyl-AS II intermediate is Cys [Goto 1976]
Inhibitors (-) in Pseudomonas putida: 6-diazo-5-oxo-L-norleucine [Queener 1973]; iodoacetamide (irreversible, Gln protects) [Goto 1976]; L-2-Amino-4-oxo-5-chloropentanoic acid (irreversible, Gln protects) [Goto 1976]
KM in Pseudomonas putida: 0.007 mM for chorismate (enzyme component ASI, with Gln as cosubstrate) [Queener 1973]; 0.09 mM for chorismate (two-component enzyme, ASI,ASII, with ammonium as cosubstrate) [Queener 1973]; 0.6 mM for Gln [Queener 1973]; 26 mM for NH4+ (two-component enzyme, ASI,ASII) [Queener 1973]; 0.009 mM for chorismate (anthranilate formation) [Goto 1976]; 0.025 mM for chorismate (chorismate-dependent glutaminase activity) [Goto 1976]; 1.4 mM for Gln (anthranilate formation) [Goto 1976]; 5.6 mM for Gln (chorismate-dependent glutaminase activity) [Goto 1976]
Specific activity in Pseudomonas putida: 17 µmol/min/mg [Crawford 1987]
Subunits in Pseudomonas putida: dimer (1 * 18000 + 1 * 63400, sucrose density gradient centrifugation) [Queener 1973]; glutamine, 10 mM, enhances binding of AS I and II, as does Mg2+. ASI and ASII play a joint role in the binding of L-Gln, negligible binding to either component alone [Queener 1973]; dimer [Zalkin 1973]
Molecular weight in Pseudomonas putida: 18000 Da (1 * 18000 + 1 * 63400, sucrose density gradient centrifugation) [Queener 1973]; 63400 Da (1 * 18000 + 1 * 63400, sucrose density gradient centrifugation) [Queener 1973]; anthranilate synthetase component II has a MW of 21684 Da, determined by amino acid sequence analysis after separation of the two protein components [Kawamura 1978, Crawford 1987]
pH optimum in Pseudomonas putida: 8.8 (reaction of ASI with chorismate and NH4+) [Queener 1973]

Protein in Pseudomonas aeruginosa: studied in [Zalkin 1973, Patel 1973, Farrow 2007]; one anthranilate synthase participates in Trp synthesis and is encoded by the genes trpE and trpG, the other anthranilate synthase is encoded by the genes phnA and phnB and participates in the synthesis of pyocyanin [Essar 1990]; phnA (P09785), trpG (P20576) (phnA (P09785): and P09786 anthranilate synthase phnAB, composed of glutamine amidotransferase component phnB (P09786) and anthranilate synthase component pyocyanine-specific phnA (P09785); trpG (P20576): and P20580 anthranilate synthase TrpEG, composed of glutamine amidotransferase component trpG (P20576) and anthanilate synthase component trpE (P20580); PA14, genes trpG, trpE) [Palmer 2013]
Substrates and products in Pseudomonas aeruginosa: chorismate + L-Gln -> anthranilate + pyruvate + L-glutamate [Zalkin 1973, Essar 1990]
Function in Pseudomonas aeruginosa: evolution TrpE and PhnA sequences reveal the evolutionary relationships of each anthranilate synthase enzyme to those of other species, phylogenetic analysis and tree, overview. TrpEG are most closely related to anthranilate synthases from other members of the fluorescent pseudomonad family, while PhnAB are most closely related to anthranilate synthases from more distantly related organisms. The absence of a phnAB-like operon in other pseudomonads is evidence that PhnAB acquisition occurred after the family's diversification [Palmer 2013]; malfunction phnAB mutants are tryptophan prototrophs but do not produce Pseudomonas quinolone signal 2-heptyl-3-hydroxy-4-quinolone in minimal media [Palmer 2013]; malfunction trpEG mutants are tryptophan auxotrophs but produce Pseudomonas quinolone signal 2-heptyl-3-hydroxy-4-quinolone [Palmer 2013]; metabolism Pseudomonas aeruginosa possesses two functional anthranilate synthases, TrpEG and PhnAB, and these enzymes are not functionally redundant. They are involved in biosynthesis of Pseudomonas quinolone signal 2-heptyl-3-hydroxy-4-quinolone, which regulates density-dependent production of toxic factors involved in Pseudomonas aeruginosa virulence. TrpED catalyzes the first step in tryptophan biosynthesis Pseudomonas aeruginosa [Palmer 2013]; metabolism Pseudomonas aeruginosa possesses two functional anthranilate synthases, TrpEG and PhnAB, and these enzymes are not functionally redundant. They are involved in biosynthesis of Pseudomonas quinolone signal 2-heptyl-3-hydroxy-4-quinolone, which regulates density-dependent production of toxic factors involved Pseudomonas aeruginosa virulence. TrpED catalyzes the first step in tryptophan biosynthesis Pseudomonas aeruginosa [Palmer 2013]; physiological function conversion of the central metabolite chorismate to anthranilate by anthranilate synthase is required for Pseudomonas quinolone signal 2-heptyl-3-hydroxy-4-quinolone, PQS, biosynthesis. The reaction is also the first step in tryptophan biosynthesis [Palmer 2013]
Variants in Pseudomonas aeruginosa: a mutant enzyme that has a considerable portion of its coding sequence deleted and replaced by a tetracycline resistance gene is not feedback inhibited by Trp [Essar 1990]; construction of several different trpE and phnAB knockout mutants. DELTAtrpE tryptophan auxotrophy is dependent upon phnAB expression. Overexpression of either anthranilate synthase complements the loss of the other [Palmer 2013]
Subunits in Pseudomonas aeruginosa: dimer (1 * 18000 + 1 * 64000) [Zalkin 1973]; the large component from Bacillus subtilis (IB) complements well with the small component from Pseudomonas aeruginosa (IIP) to reconstitute a glutamine-reactive anthranilate synthase. Complementation was also observed with the large component from Pseudomonas aeruginosa (Iv) and the small subunit from Bacillus subtilis (IIB) [Patel 1973]
Molecular weight in Pseudomonas aeruginosa: 18000 Da (1 * 18000 + 1 * 64000) [Zalkin 1973]; 64000 Da (1 * 18000 + 1 * 64000) [Zalkin 1973]
Cloning in Pseudomonas aeruginosa: cloning of the genes phnA and phnB of the anthranilate synthase that participates in the synthesis of pyocyanin [Essar 1990]; gene phnAB, phylogenetic analysis, cloning in Escherichia coli strain Dh5alpha, enzyme expression in an enzyme-deficient Pseudomonas aeruginosa strain. Overexpression of anthranilate synthase genes trpE and phnAB results in pathway crosstalk, overview Pseudomonas aeruginosa [Palmer 2013]; gene trpE, phylogenetic analysis, cloning in Escherichia coli strain Dh5alpha, enzyme expression in an enzyme-deficient Pseudomonas aeruginosa strain. Overexpression of anthranilate synthase genes trpE and phnAB results in pathway crosstalk, overview Pseudomonas aeruginosa [Palmer 2013]
Names used in Pseudomonas aeruginosa: PhnAB anthranilate synthase [Farrow 2007]; PhnAB [Palmer 2013]; TrpE [Palmer 2013]

Protein in Ogataea henricii: CCY 38-10-2, the organism contains an NH4-dependent enzyme (component I) and a Gln-dependent enzyme that is composed of 2 NH4+-dependent subunits and of 2 amidotransferase subunits (I2II2) [Bode 1978a]; studied in [Bode 1978b]
Reaction and mechanism in Ogataea henricii: chorismate + L-glutamine = anthranilate + pyruvate + L-glutamate (sequential mechanism) [Bode 1978a]
Substrates and products in Ogataea henricii: chorismate + L-Gln -> anthranilate + pyruvate + L-glutamate [Bode 1978a, Bode 1978b]; chorismate + NH4+ -> ? [Bode 1978a]
Metals and ions in Ogataea henricii: Mg2+ (required) [Bode 1978a]
Inhibitors (-) in Ogataea henricii: DL-5-fluorotryptophan (competitive with respect to chorismate, noncompetitive with respect to NH4+ and Gln) [Bode 1978b]; DL-5-Methyltryptophan (competitive with respect to chorismate, noncompetitive with respect to NH4+ and Gln) [Bode 1978b]; L-Trp (competitive with respect to chorismate; noncompetitive with respect to NH4+ and Gln) [Bode 1978b]
KM in Ogataea henricii: 0.023 mM for chorismate (Gln-dependent enzyme that is composed of 2 NH4+-dependent subunits and of 2 amidotransferase subunits (I2II2)) [Bode 1978a]; 0.094 mM for Gln (Gln-dependent enzyme that is composed of 2 NH4+-dependent subunits and of 2 amidotransferase subunits (I2II2)) [Bode 1978a]; 1.2 mM for NH4+ (NH4+-dependent enzyme, component I) [Bode 1978a]; 3.1 mM for chorismate (NH4+-dependent enzyme, component I) [Bode 1978a]
Specific activity in Ogataea henricii: 43 µmol/min/mg [Bode 1978a]
Subunits in Ogataea henricii: the organism contains an NH4-dependent enzyme, i.e. component I, and a Gln-dependent enzyme that is composed of 2 NH4+-dependent subunits and of 2 amidotransferase subunits, i.e. I2II2 [Bode 1978a]; tetramer (2 * 20000 + 2 * 50000, Gln-dependent enzyme, composed of 2 NH4+-dependent subunits and of 2 amidotransferase subunits, I2II2, gel filtration) [Bode 1978a]
Molecular weight in Ogataea henricii: 20000 Da (2 * 20000 + 2 * 50000, Gln-dependent enzyme, composed of 2 NH4+-dependent subunits and of 2 amidotransferase subunits, I2II2, gel filtration) [Bode 1978a]; 50000 Da (NH4-dependent enzyme, i.e. component I, gel filtration) [Bode 1978a]; 160000 Da (Gln-dependent enzyme composed of 2 NH4+-dependent subunits and of 2 amidotransferase subunits (I2II2), gel filtration) [Bode 1978a]
pH optimum in Ogataea henricii: 6.7 (Gln-dependent reaction) [Bode 1978a]; 7.3 (NH4+-dependent enzyme) [Bode 1978a]

Protein in Arabidopsis thaliana: studied in [Zhao 1995, Schuhegger 2007, Peebles 2010, Sun 2011, Sun 2017, Sun 2016]; ecotype Col-0 [Fattorini 2017]
Natural substrates and products in Arabidopsis thaliana: Trp biosynthetic enzyme [Zhao 1995]; chorismate + L-glutamine -> anthranilate + pyruvate + L-glutamate [Sun 2017, Sun 2016, Fattorini 2017]
Substrates and products in Arabidopsis thaliana: chorismate + L-Gln -> anthranilate + pyruvate + L-glutamate [Zhao 1995]
Function in Arabidopsis thaliana: physiological function (enzyme activity is required for indole-3-butyric acid-induced adventitious root formation) [Fattorini 2017]
Expression in Arabidopsis thaliana: up-regulated (both exogenous indole-3-acetic acid and exogenous indole-3-butyric acid induce the expression of the enzyme's alpha subunit) [Fattorini 2017]
Localisation in Arabidopsis thaliana: chloroplast (the enzyme is synthesized as a higher MW precursor and then imported into chloroplasts and processed into the mature form) [Zhao 1995]
Source tissue in Arabidopsis thaliana: leaf [Zhao 1995, Schuhegger 2007]; hairy root [Peebles 2010, Sun 2017]
Cloning in Arabidopsis thaliana: alpha subunit (with a point mutation to confer feedback resistance to tryptophan) expressed in hairy root of Catharanthus roseus [Peebles 2010]; expressed in a Catharanthus roseus hairy root line [Sun 2017]; expressed in Catharanthus roseus hairy roots [Sun 2016]
Names used in Arabidopsis thaliana: ASA1 (major isoform of anthranilate synthase) [Schuhegger 2007]; anthranilate synthase [Peebles 2010]; anthranilate synthase a1 [Sun 2011]; ASA1 [Sun 2011]; ASA1 (alpha subunit) [Sun 2017, Fattorini 2017]; ASB (beta subunit) [Sun 2017]; ASalphabeta [Sun 2016]; ASB1 (beta subunit) [Fattorini 2017]

Protein in [Bacillus] caldotenax: studied in [Shiratsuchi 1992]
Substrates and products in [Bacillus] caldotenax: chorismate + L-Gln -> anthranilate + pyruvate + L-glutamate [Shiratsuchi 1992]; chorismate + NH4+ -> ? (anthranilate synthase I) [Shiratsuchi 1992]
Metals and ions in [Bacillus] caldotenax: Mg2+ (required) [Shiratsuchi 1992]; Mg2+ (maximal activity at 10 mM) [Shiratsuchi 1992]
Inhibitors (-) in [Bacillus] caldotenax: L-Trp [Shiratsuchi 1992]
KM in [Bacillus] caldotenax: 0.038 mM for chorismate (at pH 9 and 37°C, wild-type enzyme) [Shiratsuchi 1992]; 0.042 mM for chorismate (mutant enzyme R429H) [Shiratsuchi 1992]; 0.14 mM for chorismate (mutant enzyme R358H and R416H) [Shiratsuchi 1992]; 0.15 mM for chorismate (mutant enzyme R321H) [Shiratsuchi 1992]; 46 mM for NH4+ (at pH 9 and 37°C) [Shiratsuchi 1992]
kcat in [Bacillus] caldotenax: 383 s-1 for chorismate (at pH 9 and 37°C, with NH4+ as cosubstrate) [Shiratsuchi 1992]
Variants in [Bacillus] caldotenax: R321H (Km-value is increased 3fold to 4fold compared to the value for the wild-type enzyme, little effect on turnover number) [Shiratsuchi 1992]; R358H (Km-value is increased 3fold to 4fold compared to the value for the wild-type enzyme, little effect on turnover number) [Shiratsuchi 1992]; R429H (similar Km value to the wild-type enzyme and a slightly larger turnover number) [Shiratsuchi 1992]; R452H (less than 0.05% of the activity of the wild-type enzyme) [Shiratsuchi 1992]
pH optimum in [Bacillus] caldotenax: 9 [Shiratsuchi 1992]
pH range in [Bacillus] caldotenax: 6.5-9 (pH 6.5: about 20% of maximal activity, pH 9.0: optimum) [Shiratsuchi 1992]
Temperature optimum in [Bacillus] caldotenax: 60 °C [Shiratsuchi 1992]
Purification in [Bacillus] caldotenax: anthranilate synthase I, from a plasmid bearing Escherichia coli [Shiratsuchi 1992]

Protein in Saccharolobus solfataricus: trpE (Q06128), trpG (Q06129) (Q06128: subunit TrpE, Q06129: subunit TrpG) [Knochel 1999]; studied in [Tutino 1997]
Reaction and mechanism in Saccharolobus solfataricus: chorismate + L-glutamine = anthranilate + pyruvate + L-glutamate (mechanism) [Knochel 1999]
Substrates and products in Saccharolobus solfataricus: chorismate + L-Gln -> anthranilate + pyruvate + L-glutamate [Tutino 1997]; chorismate + NH4+ -> ? [Tutino 1997]
Inhibitors (-) in Saccharolobus solfataricus: L-tryptophan [Tutino 1997]
Ki in Saccharolobus solfataricus: 0.004 mM for L-tryptophan (at 60°C) [Tutino 1997]
KM in Saccharolobus solfataricus: 0.003 mM for chorismate (in 50 mM potassium phosphate buffer (pH 7.5), 20 mM L-glutamine, and 10 mM MgCl2, at 60°C) [Tutino 1997]; 0.0093 mM for NH4+ (in 50 mM Tris buffer (pH 8.0), 50 mM NH4Cl, and 10 mM MgCl2, at 60°C) [Tutino 1997]; 0.0193 mM for L-Gln (in 50 mM potassium phosphate buffer (pH 7.5), 20 mM L-glutamine, and 10 mM MgCl2, at 60°C) [Tutino 1997]
Subunits in Saccharolobus solfataricus: heterotetramer (association of 2 * enzyme + 2 * glutamine amidotransferase, crystallographic data) [Knochel 1999]; heterotetramer (2 * 47743 + 2 * 21913, deduced from amino acid sequence) [Tutino 1997]
Molecular weight in Saccharolobus solfataricus: 21913 Da (2 * 47743 + 2 * 21913, deduced from amino acid sequence) [Tutino 1997]; 47743 Da (2 * 47743 + 2 * 21913, deduced from amino acid sequence) [Tutino 1997]; 122000 Da (gel filtration) [Tutino 1997]; 139300 Da (deduced from amino acid sequence) [Tutino 1997]
Thermal stability in Saccharolobus solfataricus: 25-85 °C (activity steadily increases with the rising of temperature in the range 25°C to 85°C, the enzyme is fully active above 85°C) [Tutino 1997]
Stability in Saccharolobus solfataricus: 1 mM dithiothreitol and 50 mM L-glutamine have a stabilizing effect each [Tutino 1997]
Crystal structure in Saccharolobus solfataricus: in the absence of physiological ligands [Knochel 1999]
Cloning in Saccharolobus solfataricus: expressed in Escherichia coli [Tutino 1997]

Protein in Thermococcus kodakarensis: trpE (Q9YGB3) (independent expression of subunits in Escherichia coli) [Tang 2001]
Substrates and products in Thermococcus kodakarensis: chorismate + L-glutamine -> anthranilate + pyruvate + L-glutamate [Tang 2001]; no substrate: asparagine [Tang 2001]
Metals and ions in Thermococcus kodakarensis: Mg2+ (required, Km-value: 0.02 mM) [Tang 2001]
Inhibitors (-) in Thermococcus kodakarensis: L-tryptophan [Tang 2001]
Ki in Thermococcus kodakarensis: 0.005 mM for L-tryptophan (75°C, ammonia-dependent activity, competitive to chorismate) [Tang 2001]; 0.074 mM for L-tryptophan (75°C, glutamine-dependent activity, competitive to chorismate) [Tang 2001]
KM in Thermococcus kodakarensis: 0.0034 mM for chorismate (75°C, glutamine-dependent activity) [Tang 2001]; 0.0138 mM for chorismate (75°C, ammonia-dependent activity) [Tang 2001]; 0.088 mM for L-glutamine (75°C) [Tang 2001]
Subunits in Thermococcus kodakarensis: heterodimer (1 * 57000 + 1 * 23000, SDS-PAGE, 1 * 48500 + 1 * 21100, deduced from gene sequence) [Tang 2001]
Molecular weight in Thermococcus kodakarensis: 21100 Da (1 * 57000 + 1 * 23000, SDS-PAGE, 1 * 48500 + 1 * 21100, deduced from gene sequence) [Tang 2001]; 23000 Da (1 * 57000 + 1 * 23000, SDS-PAGE, 1 * 48500 + 1 * 21100, deduced from gene sequence) [Tang 2001]; 48500 Da (1 * 57000 + 1 * 23000, SDS-PAGE, 1 * 48500 + 1 * 21100, deduced from gene sequence) [Tang 2001]; 57000 Da (1 * 57000 + 1 * 23000, SDS-PAGE, 1 * 48500 + 1 * 21100, deduced from gene sequence) [Tang 2001]; 60000 Da (gel filtration) [Tang 2001]
pH optimum in Thermococcus kodakarensis: 10 [Tang 2001]
Temperature optimum in Thermococcus kodakarensis: 85 °C [Tang 2001]

Protein in Thermotoga maritima: genes trpE, trpGD, and trpG [List 2012]
Activators (+) in Thermotoga maritima: activation mechanism of anthranilate synthase, overview [List 2012]
KM in Thermotoga maritima: steady-state enzyme kinetics, overview [List 2012]
Function in Thermotoga maritima: the enzyme shows a mechanism of this tight activity regulation, catalytic Cys-His-Glu triad, molecular dynamics simulations, overview [List 2012]
Variants in Thermotoga maritima: L126G (site-directed mutagenesis of a residue of the glutaminase subunit TrpG from anthranilate synthase, the mutant constitutively hydrolyzes glutamine in the absence of TrpE in contrast to the wild-type enzyme) [List 2012]; L126G/V127Y/T129Y/Y131V (site-directed mutagenesis of anthranilate synthase glutaminase subunit TrpG residues, the mutant constitutively hydrolyzes glutamine in the absence of TrpE in contrast to the wild-type enzyme) [List 2012]; in contrast to wild-type TrpG, two TrpG variants with single exchanges constitutively hydrolyze glutamine in the absence of TrpE. The introduced amino acid exchanges result in a distance reduction between the active site Cys-His pair, which facilitates the deprotonation of the sulfhydryl group of the catalytic cysteine and thus enables its nucleophilic attack onto the carboxamide group of the glutamine side chain, molecular dynamics simulations, overview [List 2012]; T129A (site-directed mutagenesis of a residue of the glutaminase subunit TrpG from anthranilate synthase, the mutant shows no activity with glutamine in absence of TrpE like the wild-type enzyme) [List 2012]; T129F (site-directed mutagenesis of a residue of the glutaminase subunit TrpG from anthranilate synthase, the mutant constitutively hydrolyzes glutamine in the absence of TrpE in contrast to the wild-type enzyme) [List 2012]; T129Y (site-directed mutagenesis of a residue of the glutaminase subunit TrpG from anthranilate synthase, the mutant constitutively hydrolyzes glutamine in the absence of TrpE in contrast to the wild-type enzyme) [List 2012]; V127Y (site-directed mutagenesis of a residue of the glutaminase subunit TrpG from anthranilate synthase, the mutant shows no activity with glutamine in absence of TrpE like the wild-type enzyme) [List 2012]; Y131V (site-directed mutagenesis of a residue of the glutaminase subunit TrpG from anthranilate synthase, the mutant shows no activity with glutamine in absence of TrpE like the wild-type enzyme) [List 2012]
Subunits in Thermotoga maritima: synthase subunit TrpE and glutaminase subunit TrpG [List 2012]
pH optimum in Thermotoga maritima: 8 (assay at) [List 2012]
Temperature optimum in Thermotoga maritima: 25 °C (assay at) [List 2012]
Cloning in Thermotoga maritima: expression of gene trpE in Escherichia coli strain BL21(DE3)RIPL and of wild-type and mutant genes trpGD and trpG in Escherichia coli strain BL21(DE3)Rosetta, all as N- and C-terminally His6-tagged proteins [List 2012]
Purification in Thermotoga maritima: recombinant wild-type and mutant His-tagged enzymes from Escherichia coli by nickel affinity and anion exchange chromatography [List 2012]

Protein in Streptomyces venezuelae: studied in [Ashenafi 2015]
Natural substrates and products in Streptomyces venezuelae: chorismate + L-glutamine -> anthranilate + pyruvate + L-glutamate [Ashenafi 2015]
Substrates and products in Streptomyces venezuelae: the enzyme does not utilize ammonia as a substrate [Ashenafi 2015]
Inhibitors (-) in Streptomyces venezuelae: tryptophan (the enzyme is competitively but non-cooperatively inhibited by tryptophan) [Ashenafi 2015]
Ki in Streptomyces venezuelae: 0.0111 mM for tryptophan (at pH 7.5 and 30°C) [Ashenafi 2015]
KM in Streptomyces venezuelae: 0.00084 mM for L-glutamine (at pH 7.5 and 30°C) [Ashenafi 2015]; 0.0082 mM for chorismate (at pH 7.5 and 30°C) [Ashenafi 2015]
kcat in Streptomyces venezuelae: 0.57 s-1 for L-glutamine (at pH 7.5 and 30°C) [Ashenafi 2015]; 0.57 s-1 for chorismate (at pH 7.5 and 30°C) [Ashenafi 2015]
Subunits in Streptomyces venezuelae: monomer (1 * 67000, SDS-PAGE) [Ashenafi 2015]; monomer (1 * 66600, laser light scattering) [Ashenafi 2015]
Molecular weight in Streptomyces venezuelae: 66000 Da (gel filtration) [Ashenafi 2015]
pH optimum in Streptomyces venezuelae: 7.5 [Ashenafi 2015]
Temperature optimum in Streptomyces venezuelae: 45 °C [Ashenafi 2015]
Cloning in Streptomyces venezuelae: expressed in Escherichia coli BL21(DE3) cells [Ashenafi 2015]
Purification in Streptomyces venezuelae: Ni-NTA column chromatography [Ashenafi 2015]
Names used in Streptomyces venezuelae: TrpE [Ashenafi 2015]

Protein in Camptotheca acuminata: ASA2 (Q5XLF2), ASA1 (Q5XLF3) [Lu 2005]
Source tissue in Camptotheca acuminata: level of CaASA2 is constitutively low in Camptotheca acuminata and is found mainly in the reproductive tissues in transgenic tobacco plants [Lu 2005]; seedling (CaASA1 mRNA is first detected at 2 days post imbibition and reaches a maximum at 6 days post imbibition) [Lu 2005]; stem (high activity in vascular region of yound stem, weak activity in older stem) [Lu 2005]
Subunits in Camptotheca acuminata: x * 64512, calculation from nucleotide sequence [Lu 2005]; x * 65013, calculation from nucleotide sequence [Lu 2005]
Molecular weight in Camptotheca acuminata: 64512 Da (x * 64512, calculation from nucleotide sequence) [Lu 2005]; 65013 Da (x * 65013, calculation from nucleotide sequence) [Lu 2005]
pI in Camptotheca acuminata: 6.72 (calculation from nucleotide sequence) [Lu 2005]; 8.38 (calculation from nucleotide sequence) [Lu 2005]
Cloning in Camptotheca acuminata: expression in Nicotiana tabacum [Lu 2005]
Purification in Camptotheca acuminata: recombinant CaASA1 [Lu 2005]
Names used in Camptotheca acuminata: anthranilate synthase alpha 1 [Lu 2005]; anthranilate synthase alpha 2 [Lu 2005]; CaASA1 (anthranilate synthase alpha-subunit) [Lu 2005]; CaASA2 (anthranilate alpha-subunit) [Lu 2005]

Protein in Streptomyces sp.: studied in [Francis 1978]
Natural substrates and products in Streptomyces sp.: synthesis of the enzyme is repressed by His, anthranilate, Trp and p-aminobenzoate [Francis 1978]
Substrates and products in Streptomyces sp.: chorismate + L-Gln -> anthranilate + pyruvate + L-glutamate [Francis 1978]; chorismate + NH4+ -> ? [Francis 1978]; the 72000 Da subunit converts chorismate to anthranilate using NH4+. The 28000 Da subunit confers the enzyme the ability to use Gln instead of NH4+ as substrate [Francis 1978]
Inhibitors (-) in Streptomyces sp.: anthranilate [Francis 1978]; L-Trp [Francis 1978]
Subunits in Streptomyces sp.: dimer (1 * 28000 + 1 * 72000, gel filtration after separation of subunits) [Francis 1978]; the 72000 Da subunit converts chorismate to anthranilate using NH4+. The 28000 Da subunit confers the enzyme the ability to use Gln instead of NH4+ as substrate [Francis 1978]
Molecular weight in Streptomyces sp.: 28000 Da (1 * 28000 + 1 * 72000, gel filtration after separation of subunits) [Francis 1978]; 72000 Da (1 * 28000 + 1 * 72000, gel filtration after separation of subunits) [Francis 1978]; 94000-117000 Da (gel filtration) [Francis 1978]
pH optimum in Streptomyces sp.: NH4+-dependent activity increases linearly through pH 9.0 without reaching a maximum [Francis 1978]; 7.2-7.6 (Gln-dependent activity) [Francis 1978]
Storage in Streptomyces sp.: -20°C, activity of partially purified enzyme declines during storage [Francis 1978]

References:
[Widholm 1972] Widholm, J.M. Anthranilate synthetase from 5-methyltryptophan-susceptible and -resistant cultured Daucus carota cells (1972), Biochim. Biophys. Acta, 279, 48-57.
[Queener 1973] Queener, S.W.; Queener, S.F.; Meeks, J.R.; Gunsalus, I.C. Anthranilate synthase from Pseudomonas putida. Purification and properties of a two-component enzyme (1973), J. Biol. Chem., 248, 151-161.
[Zalkin 1973] Zalkin, H. Anthranilate synthetase (1973), Adv. Enzymol. Relat. Areas Mol. Biol., 38, 1-39.
[Goto 1976] Goto, Y.; Zalkin, H.; Keim, P.S.; Heinrikson, R.L. Properties of anthranilate synthetase component II from Pseudomonas putida (1976), J. Biol. Chem., 251, 941-949.
[Bode 1978a] Bode, R.; Birnbaum, D. Die Enzyme der Biosynthese aromatischer Aminosäuren bei Hansenula henricii: Charakterisierung der Anthranilat-synthase (1978), Biochem. Physiol. Pflanz., 172, 245-253.
[Bode 1978b] Bode, R.; Birnbaum, D. Die Enzyme der Biosynthese aromatischer Aminosäuren bei Hansenula henricii: Hemmung der Anthranilat-Synthase durch Tryptophan und Tryptophanderivate (1978), Biochem. Physiol. Pflanz., 172, 255-261.
[Francis 1978] Francis, M.M.; Vining, L.C.; Westlake, D.W.S. Characterization and regulation of anthranilate synthetase from a chloramphenicol-producing streptomycete (1978), J. Bacteriol., 134, 10-16.
[Kawamura 1978] Kawamura, M.; Keim, P.S.; Goto, Y.; Zalkin, H.; Heinrikson, R.L. Anthranilate synthetase component II from Pseudomonas putida. Covalent structure and identification of the cysteine residue involved in catalysis (1978), J. Biol. Chem., 253, 4659-4668.
[Brotherton 1986] Brotherton, J.E.; Hauptmann, R.M.; Widholm, J.M. Anthranilate synthase forms in plants and cultured cells of Nicotiana tabacum L. (1986), Planta, 168, 214-221.
[Crawford 1987] Crawford, I.P. Anthranilate synthase from fluorescent Pseudomonads (1987), Methods Enzymol., 142, 300-306.
[Zhao 1995] Zhao, J.; Last, R.L. Immunological characterization and chloroplast localization of the tryptophan biosynthetic enzymes of the flowering plant Arabidopsis thaliana (1995), J. Biol. Chem., 270, 6081-6087.
[Shiratsuchi 1992] Shiratsuchi, A.; Sato, S. Characterization of Bacillus caldotenax anthranilate synthase I produced in Escherichia coli and identification of its essential arginine residue by site-directed mutagenesis (1992), J. Biochem., 112, 714-718.
[Essar 1990] Essar, D.W.; Eberly, L.; Hadero, A.; Crawford, I.P. Identification and characterization of genes for a second anthranilate synthase in Pseudomonas aeruginosa: interchangeability of the two anthranilate synthases and evolutionary implications (1990), J. Bacteriol., 172, 884-900.
[Tang 2001] Tang, X.F.; Ezaki, S.; Atomi, H.; Imanaka, T. Anthranilate synthase without an LLES motif from a hyperthermophilic archaeon is inhibited by tryptophan (2001), Biochem. Biophys. Res. Commun., 281, 858-865.
[Knochel 1999] Knochel, T.; Ivens, A.; Hester, G.; Gonzalez, A.; Bauerle, R.; Wilmanns, M.; Kirschner, K.; Jansonius, J.N. The crystal structure of anthranilate synthase from Sulfolobus solfataricus: functional implications (1999), Proc. Natl. Acad. Sci. USA, 96, 9479-9484.
[Patel 1973] Patel, N.; Holmes, W.M.; Kane, J.F. Intergeneric complementation of anthranilate synthase subunits (1973), J. Bacteriol., 114, 600-602.
[Lu 2005] Lu, H.; Gorman, E.; McKnight, T.D. Molecular characterization of two anthranilate synthase alpha subunit genes in Camptotheca acuminata (2005), Planta, 221, 352-360.
[Tutino 1997] Tutino, M.L.; Tosco, A.; Marino, G.; Sannia, G. Expression of Sulfolobus solfataricus trpE and trpG genes in E. coli (1997), Biochem. Biophys. Res. Commun., 230, 306-310.
[Farrow 2007] Farrow, J.M.; Pesci, E.C. Two distinct pathways supply anthranilate as a precursor of the Pseudomonas quinolone signal (2007), J. Bacteriol., 189, 3425-3433.
[Schuhegger 2007] Schuhegger, R.; Rauhut, T.; Glawischnig, E. Regulatory variability of camalexin biosynthesis (2007), J. Plant Physiol., 164, 636-644.
[Peebles 2010] Peebles, C.A.; Sander, G.W.; Hughes, E.H.; Peacock, R.; Shanks, J.V.; San, K.Y. The expression of 1-deoxy-d-xylulose synthase and geraniol-10-hydroxylase or anthranilate synthase increases terpenoid indole alkaloid accumulation in Catharanthus roseus hairy roots (2010), Metab. Eng., 13, 234-240.
[Sun 2011] Sun, J.; Chen, Q.; Qi, L.; Jiang, H.; Li, S.; Xu, Y.; Liu, F.; Zhou, W.; Pan, J.; Li, X.; Palme, K.; Li, C. Jasmonate modulates endocytosis and plasma membrane accumulation of the Arabidopsis PIN2 protein (2011), New Phytol., 191, 360-375.
[List 2012] List, F.; Bocola, M.; Haeger, M.C.; Sterner, R. Constitutively active glutaminase variants provide insights into the activation mechanism of anthranilate synthase (2012), Biochemistry, 51, 2812-2818.
[Palmer 2013] Palmer, G.C.; Jorth, P.A.; Whiteley, M. The role of two Pseudomonas aeruginosa anthranilate synthases in tryptophan and quorum signal production (2013), Microbiology, 159, 959-969.
[Sun 2017] Sun, J.; Ma, L.; San, K.Y.; Peebles, C.A. Still stable after 11 years A Catharanthus roseus hairy root line maintains inducible expression of anthranilate synthase (2017), Biotechnol. Prog., 33, 66-69 .
[Sun 2016] Sun, J.; Manmathan, H.; Sun, C.; Peebles, C.A. Examining the transcriptional response of overexpressing anthranilate synthase in the hairy roots of an important medicinal plant Catharanthus roseus by RNA-seq (2016), BMC Plant Biol., 16, 108 .
[Fattorini 2017] Fattorini, L.; Veloccia, A.; Della Rovere, F.; DAngeli, S.; Falasca, G.; Altamura, M.M. Indole-3-butyric acid promotes adventitious rooting in Arabidopsis thaliana thin cell layers by conversion into indole-3-acetic acid and stimulation of anthranilate synthase activity (2017), BMC Plant Biol., 17, 121 .
[Ashenafi 2015] Ashenafi, M.; Reddy, P.T.; Parsons, J.F.; Byrnes, W.M. The fused anthranilate synthase from Streptomyces venezuelae functions as a monomer (2015), Mol. Cell. Biochem., 400, 9-15 .